Gal7 (Galactose-1-phosphate uridylyltransferase, GAL7, UniProt P08431)

Organism: Saccharomyces cerevisiae S288C
EC: 2.7.7.12

Reactions catalysed
Galactose 1-phosphate + Uridine diphosphate glucose => Glucose 1-phosphate + Uridine diphosphategalactose
Uridine diphosphategalactose + Glucose 1-phosphate <=> Uridine diphosphate glucose + Galactose 1-phosphate